Glutaredoxin-4 (grxD, PA3533)

Organism: Pseudomonas aeruginosa PAO1
Location: Cytoplasm
General function: Involved in electron carrier activity
Specific function: Monothiol glutaredoxin involved in the biogenesis of iron-sulfur clusters (Probable)